Pathway figure: Quorum sensing–driven activation of host inflammatory responses in periodontal tissues
Paper: Quorum Sensing and Quorum Quenching in Periodontal Disease: Mechanisms and Therapeutic Potential. Nada Tawfig Hashim, et al. Curr Issues Mol Biol. 2026 Jun;48(6). PMC13297943, F5
Text mining of the figure suggests these Homo sapiens genes: NFKB1, RELA, RELB, REL, NFKB2, IL18, TNF, IL6, OVAAL, IK, DYRK3

Caption: Quorum sensing–driven activation of host inflammatory responses in periodontal tissues. Left panel: QS molecules (AI-2 and AHLs) bind receptors on macrophages, neutrophils, and epithelial cells, activating NF-κB. Middle panel (“Cytokine Release”): NF-κB activation drives secretion of IL-1β, TNF-α, and IL-6 from immune and epithelial cells. Right panel (“Inflammatory Pathway Activation”): downstream signalling promotes osteoclastogenesis, MMP secretion, and progressive periodontal tissue breakdown including alveolar bone loss and clinical attachment loss. Figure created by the authors using the FigureLab AI web-based platform (https://chat.figurelabs.ai)
